# Pyridoxine 5'-phosphate synthase (gene PDXJ, UniProt Q2GJT4, HMDBP13002); also called PNP synthase

Organism: Anaplasma phagocytophilum str. HZ
EC: 2.6.99.2
Specific function: Catalyzes the complicated ring closure reaction between the two acyclic compounds 1-deoxy-D-xylulose-5-phosphate (DXP) and 3-amino-2-oxopropyl phosphate (1-amino-acetone-3-phosphate or AAP) to form pyridoxine 5'-phosphate (PNP) and inorganic phosphate.
Domains: PdxJ (PF03740)

## Pathways
Biosynthesis of cofactors (map01240); pyridoxine 5'-phosphate biosynthesis; Vitamin B6 metabolism (map00750)

## Associated metabolites
D-Erythrose

## Gene Ontology
Biological process: pyridoxine biosynthetic process
Cellular component: cytoplasm
Molecular function: pyridoxine 5'-phosphate synthase activity

## References
PMID 16482227